O-phospho-L-seryl-tRNA(Sec) (cpd43326) in ModelSEED biochemistry

Formed in:
- ATP + L-Seryl-tRNA(Sec) <=> ADP + O-phospho-L-seryl-tRNA(Sec) (rxn49665)
Consumed in:
- H2O + Selenophosphate + O-phospho-L-seryl-tRNA(Sec) <=> 2 Phosphate + L-Selenocysteinyl-tRNA(Sec) (rxn49666)